A KEGG ortholog group

## Functional classification
* KEGG Orthology (KO) > Brite Hierarchies > Protein families: genetic information processing > Membrane trafficking
* KEGG Orthology (KO) > Brite Hierarchies > Protein families: signaling and cellular processes > Cytoskeleton proteins
* Membrane trafficking > Endosome - Lysosome transport > Rab GTPases and associated proteins > FTS/Hook/FHIP (FHF) complex
* Cytoskeleton proteins > Eukaryotic cytoskeleton proteins > Microtubules > Tubulin-binding proteins > Fused toes protein (this ortholog)

The ortholog described above: AKT-interacting protein
KEGG ortholog K26419
Symbol: AKTIP, FTS

## Genes in model organisms
* Homo sapiens (human): AKTIP
* Mus musculus (house mouse): Aktip
* Drosophila melanogaster (fruit fly): peo
* Caenorhabditis elegans (nematode): ubc-19
* Rattus norvegicus (rat): Aktip
* Danio rerio (zebrafish): aktip

## References
* Xu L et al. An FTS/Hook/p107(FHIP) complex interacts with and promotes endosomal clustering by the homotypic vacuolar protein sorting complex. Mol Biol Cell 19:5059-71 (2008) PMID:18799622
